# mmu-miR-125b-1-3p

Organism: Mus musculus
Source: miRTarBase
Content: experimentally tested microRNA to target interactions; genes are those of the organism named

Repressed targets with strong evidence (5):
- Bcl2 (B cell leukemia/lymphoma 2): Luciferase reporter assay, Western blotting, Immunohistochemistry (IHC), RNA-seq, qRT-PCR; PMID 34094711
- Esr1 (estrogen receptor 1 (alpha)): ChIP-seq, Luciferase reporter assay, Microarray, qRT-PCR, Western blot; PMID 26272872
- Nkx2-5 (NK2 homeobox 5): Luciferase reporter assay, qRT-PCR, Western blot; PMID 21379568
- Prpf8 (pre-mRNA processing factor 8): Luciferase reporter assay, qRT-PCR, Western blot; PMID 21379568
- Srf (serum response factor): Luciferase reporter assay, qRT-PCR, Western blot; PMID 21379568
